EC 1.14.14.42: homomethionine N-monooxygenase (BRENDA)
Reaction: L-isoleucine + 2 [reduced NADPH-hemoprotein reductase] + 2 O2 = (1E,2S)-2-methylbutanal oxime + 2 [oxidized NADPH-hemoprotein reductase] + CO2 + 3 H2O
Class: Oxidoreductases > Acting on paired donors, with incorporation or reduction of molecular oxygen > With reduced flavin or flavoprotein as one donor, and incorporation of one atom of oxygen into the other donor
Synonyms: CYP79F1, CYP79F2, dihomomethionine N-hydroxylase, hexahomomethionine N-hydroxylase
KEGG pathways: Biosynthesis of secondary metabolites; Glucosinolate biosynthesis
MetaCyc pathways: glucosinolate biosynthesis from dihomomethionine; glucosinolate biosynthesis from hexahomomethionine; glucosinolate biosynthesis from homomethionine; glucosinolate biosynthesis from pentahomomethionine; glucosinolate biosynthesis from tetrahomomethionine; glucosinolate biosynthesis from trihomomethionine

Protein in Arabidopsis thaliana: CYP79F1 (Q949U1) [Hansen 2001]; CYP79F1 (Q949U1), CYP79F2 (Q9FUY7) [Chen 2003]
Natural substrates and products in Arabidopsis thaliana: L-dihomomethionine + 2 O2 + 2 [reduced NADPH-hemoprotein reductase] -> omega-(methylthio)-(E)-pentanaldehyde oxime + CO2 + 3 H2O + 2 [oxidized NADPH-hemoprotein reductase] (product: overall reaction, product is the precursor of the major glucosinolates in leaves of Arabidopsis thaliana) [Hansen 2001]; L-trihomomethionine + 2 O2 + 2 [reduced NADPH-hemoprotein reductase] -> omega-(methylthio)-(E)-hexanaldehyde oxime + CO2 + 3 H2O + 2 [oxidized NADPH-hemoprotein reductase] (product: overall reaction) [Hansen 2001]; L-dihomomethionine + 2 O2 + 2 [reduced NADPH-hemoprotein reductase] -> 4-methylthiopentanaldoxime + CO2 + 3 H2O + 2 [oxidized NADPH-hemoprotein reductase] [Chen 2003]; L-hexahomomethionine + 2 O2 + 2 [reduced NADPH-hemoprotein reductase] -> 4-methylthiononanaldoxime + CO2 + 3 H2O + 2 [oxidized NADPH-hemoprotein reductase] (product: overall reaction) [Chen 2003]; L-homomethionine + 2 O2 + 2 [reduced NADPH-hemoprotein reductase] -> 4-methylthiobutanaldoxime + CO2 + 3 H2O + 2 [oxidized NADPH-hemoprotein reductase] [Chen 2003]; L-pentahomomethionine + 2 O2 + 2 [reduced NADPH-hemoprotein reductase] -> 4-methylthiooctanaldoxime + CO2 + 3 H2O + 2 [oxidized NADPH-hemoprotein reductase] (product: overall reaction) [Chen 2003]; L-tetrahomomethionine + 2 O2 + 2 [reduced NADPH-hemoprotein reductase] -> 4-methylthioheptanaldoxime + CO2 + 3 H2O + 2 [oxidized NADPH-hemoprotein reductase] (product: overall reaction) [Chen 2003]; L-trihomomethionine + 2 O2 + 2 [reduced NADPH-hemoprotein reductase] -> 4-methylthiohexanaldoxime + CO2 + 3 H2O + 2 [oxidized NADPH-hemoprotein reductase] (product: overall reaction) [Chen 2003]; isoform CYP79F1 metabolizes mono- to hexahomomethionine, resulting in both short- and long-chain aliphatic glucosinolates. No substrates: phenylalanine,homophenylalanine, tyrosine, tryptophan, and methionine [Chen 2003]; isoform CYP79F2 exclusively metabolizes long-chain elongated penta- and hexahomomethionines. No substrates: phenylalanine, homophenylalanine, tyrosine, tryptophan, and methionine [Chen 2003]
Cofactors in Arabidopsis thaliana: cytochrome P450 [Hansen 2001]; NADPH [Chen 2003]
KM in Arabidopsis thaliana: 0.026 mM for L-hexahomomethionine (pH 7.5, 25°C) [Chen 2003]; 0.034 mM for L-dihomomethionine (pH 7.5, 25°C) [Chen 2003]; 0.037 mM for L-trihomomethionine (pH 7.5, 25°C) [Chen 2003]; 0.074 mM for L-hexahomomethionine (pH 7.5, 25°C) [Chen 2003]; 0.194 mM for L-tetrahomomethionine (pH 7.5, 25°C) [Chen 2003]; 0.216 mM for L-pentahomomethionine (pH 7.5, 25°C) [Chen 2003]; 0.374 mM for L-pentahomomethionine (pH 7.5, 25°C) [Chen 2003]
Function in Arabidopsis thaliana: physiological function (transgenic Arabidopsis thaliana with cosuppression of CYP79F1 have a reduced content of aliphatic glucosinolates and a highly increased level of dihomomethionine and trihomomethionine. The transgenic plants have a morphological phenotype showing loss of apical dominance and formation of multiple axillary shoots) [Hansen 2001]; physiological function (a transposon-tagged CYP79F1 knockout mutant completely lacks short-chain aliphatic glucosinolates, but has an increased level of long-chain aliphatic glucosinolates, especially in leaves and seeds) [Chen 2003]; physiological function (the level of long-chain aliphatic glucosinolates in a transposon-tagged CYP79F2 knockout mutant is substantially reduced, whereas the level of short-chain aliphatic glucosinolates is not affected) [Chen 2003]
Source tissue in Arabidopsis thaliana: cotyledon (strongly expressed in cotyledons, rosette leaves, stems, and siliques) [Chen 2003]; hypocotyl (strongly expressed in hypocotyl and root) [Chen 2003]; leaf (strongly expressed in cotyledons, rosette leaves, stems, and siliques) [Chen 2003]; root (strongly expressed in hypocotyl and root) [Chen 2003]; silique (strongly expressed in cotyledons, rosette leaves, stems, and siliques) [Chen 2003]; stem (strongly expressed in cotyledons, rosette leaves, stems, and siliques) [Chen 2003]
Subunits in Arabidopsis thaliana: x * 62000, calculated and SDS-PAGE [Chen 2003]
Molecular weight in Arabidopsis thaliana: 62000 Da [Chen 2003]
Cloning in Arabidopsis thaliana: expression in Escherichia coli [Hansen 2001, Chen 2003]; expression in Saccharomyces cerevisiae [Chen 2003]
Names used in Arabidopsis thaliana: CYP79F1 [Hansen 2001, Chen 2003]; dihomomethionine N-hydroxylase [Hansen 2001]; CYP79F2 [Chen 2003]; hexahomomethionine N-hydroxylase [Chen 2003]

Protein in Brassica oleracea var. alboglabra: A0A0B5GAE0 [Yin 2015]
Source tissue in Brassica oleracea var. alboglabra: cotyledon (the transcript levels are higher in cotyledon, leaf and stem compared with flower and silique) [Yin 2015]; flower (the transcript levels are higher in cotyledon, leaf and stem compared with flower and silique) [Yin 2015]; leaf (expression throughout leaf development with lower transcript levels during the younger stages) [Yin 2015]; leaf (the transcript levels are higher in cotyledon, leaf and stem compared with flower and silique) [Yin 2015]; CYP79F1 shows high expression at reproductive phase and significantly high in genotypes with high glucoraphanin content [Yin 2015]; silique (the transcript levels are higher in cotyledon, leaf and stem compared with flower and silique) [Yin 2015]; stem (the transcript levels are higher in cotyledon, leaf and stem compared with flower and silique) [Yin 2015]
Subunits in Brassica oleracea var. alboglabra: x * 61000, calculated [Yin 2015]
Molecular weight in Brassica oleracea var. alboglabra: 61000 Da (x * 61000, calculated) [Yin 2015]
pI in Brassica oleracea var. alboglabra: 8.3 (calculated) [Yin 2015]
Crystal structure in Brassica oleracea var. alboglabra: modeling of structure, CYP79F1 contains a transmembrane domain at residues 13-35 and has two possible transmembrane helices [Yin 2015]

References:
[Hansen 2001] Hansen, C.H.; Wittstock, U.; Olsen, C.E.; Hick, A.J.; Pickett, J.A.; Halkier, B.A. Cytochrome p450 CYP79F1 from Arabidopsis catalyzes the conversion of dihomomethionine and trihomomethionine to the corresponding aldoximes in the biosynthesis of aliphatic glucosinolates (2001), J. Biol. Chem., 276, 11078-11085.
[Yin 2015] Yin, L.; Chen, C.; Chen, G.; Cao, B.; Lei, J. Molecular cloning, expression pattern and genotypic effects on glucoraphanin biosynthetic related genes in Chinese kale (Brassica oleracea var. alboglabra Bailey) (2015), Molecules, 20, 20254-20267.
[Chen 2003] Chen, S.; Glawischnig, E.; Jörgensen, K.; Naur, P.; Jörgensen, B.; Olsen, C.E.; Hansen, C.H.; Rasmussen, H.; Pickett, J.A.; Halkier, B.A. CYP79F1 and CYP79F2 have distinct functions in the biosynthesis of aliphatic glucosinolates in Arabidopsis (2003), Plant J., 33, 923-937.